POLDIP3: innate immunity interactions
Curated in InnateDB. Organism: Homo sapiens.

POLDIP3 interacts with EIF4A3 (physical association). coimmunoprecipitation, kidney cell line, PMID 18423201; affinity chromatography technology, PMID 18423201
POLDIP3 interacts with RPS6KB1 (physical association). coimmunoprecipitation, kidney cell line, PMID 18423201; affinity chromatography technology, PMID 15341740